ATG9A (Homo sapiens): relations recorded in PhosphoSitePlus

ATG9A has its phosphorylation controlled by PRKAA1 [PMID 21983960, 23186163, 23749302, 24719451, 25266655, 27251275]; SRC [PMID 21983960, 27934868]; ULK1 [PMID 18578522, 18669648, 20363803, 21983960, 22424773, 22617229 and 7 more].